MNXR192227: S-adenosyl-L-methionine:cobalt-precorrin-7 C5-methyltransferase

Reaction: S-adenosyl-L-homocysteine + Co-precorrin-8X + H(+) = S-adenosyl-L-methionine + Co-precorrin-7
Mass and charge balanced.
Compounds:
- S-adenosyl-L-homocysteine (MNXM1102167; chebi:57856), C14H20N6O5S, charge 0, SMILES NC1=NC=NC2=C1N=CN2[C@@H]1O[C@H](CSCC[C@H]([NH3+])C(=O)[O-])[C@@H](O)[C@H]1O
- Co-precorrin-8X (MNXM1107793; chebi:70792), C45H52CoN4O14, charge -6, SMILES CC1=C2[C@@H](CCC(=O)[O-])[C@](C)(CC(=O)[O-])[C@]3(C)[C@H]4[C@H](CC(=O)[O-])[C@@](C)(CCC(=O)[O-])C5=[N+]4[Co-2]4(N23)[N+]2=C1[C@@](C)(CC(=O)[O-])C(CCC(=O)[O-])=C2C[C@@]1(C)C(C)=C(CCC(=O)[O-])C(=[N+]14)C5C
- H(+) (MNXM1; mnx:PROTON), H, charge 1, SMILES [H+]
- S-adenosyl-L-methionine (MNXM1363767; chebi:59789), C15H23N6O5S, charge 1, SMILES C[S+](CC[C@H]([NH3+])C(=O)[O-])C[C@H]1O[C@@H](N2C=NC3=C2N=CN=C3N)[C@H](O)[C@@H]1O
- Co-precorrin-7 (MNXM47444; chebi:70791), C44H50CoN4O14, charge -6, SMILES CC1=C(CCC(=O)[O-])C2=[N+]3[C@@]1(C)CC1=C(CCC(=O)[O-])[C@](C)(CC(=O)[O-])C4=[N+]1[Co-2]31N3C(=C4)[C@@H](CCC(=O)[O-])[C@](C)(CC(=O)[O-])[C@]3(C)[C@H]3[C@H](CC(=O)[O-])[C@@](C)(CCC(=O)[O-])C(=[N+]31)C2C
EC numbers: 2.1.1.289 (cobalt-precorrin-7 (C(5))-methyltransferase)

The same reaction in each source database:
- KEGG R07775 (S-adenosyl-L-methionine:cobalt-precorrin-7 C5-methyltransferase): Cobalt-precorrin 7 + S-Adenosyl-L-methionine <=> Cobalt-precorrin 8 + S-Adenosyl-L-homocysteine
- Rhea 34591: Co-precorrin-7 + S-adenosyl-L-methionine = Co-precorrin-8X + S-adenosyl-L-homocysteine + H(+)
- ModelSEED rxn39860 (S-adenosyl-L-methionine:cobalt-precorrin-7 C5-methyltransferase): S-Adenosyl-L-methionine + Cobalt-precorrin 7 = S-Adenosyl-homocysteine + H+ + Cobalt-precorrin 8
- ModelSEED rxn46637: S-Adenosyl-L-methionine + Cobalt-precorrin 7 = S-Adenosyl-homocysteine + 2 H+ + cobalt-precorrin-8x
